nitric oxide biosynthesis II (mammals)

4 reactions in ModelSEED biochemistry, ordered through shared intermediates.

1. 2-(Nomega-L-arginino)succinate arginine-lyase (fumarate-forming) (rxn00802): L-Argininosuccinate <=> L-Arginine + Fumarate. EC 4.3.2.1; dG'0 2.8 +/- 0.0 kcal/mol (openTECR)
2. L-arginine,NADPH:oxygen oxidoreductase (nitric-oxide-forming) (rxn05859): NADPH + O2 + L-Arginine => NADP + 3 H+ + Citrulline + NO. EC 1.14.13.39
3. L-Citrulline:L-aspartate ligase (AMP-forming) (rxn01434): ATP + L-Aspartate + Citrulline <=> PPi + AMP + H+ + L-Argininosuccinate. EC 6.3.4.5; dG'0 -1.4 +/- 1.8 kcal/mol (openTECR)
4. L-Arginine,NADPH:oxygen oxidoreductase (nitric-oxide-forming) (rxn14058): 3 NADPH + 4 O2 + 2 L-Arginine + H+ => 4 H2O + 3 NADP + 2 Citrulline + 2 NO. EC 1.14.13.39

Classes: Nitric Oxide Biosynthesis; L-citrulline Biosynthesis; L-arginine Biosynthesis; L-arginine Degradation; Metabolic Regulator Biosynthesis; Other Amino Acid Biosynthesis; Proteinogenic Amino Acid Biosynthesis; Amino Acid Biosynthesis; Proteinogenic Amino Acid Degradation; Amino Acid Degradation; Degradation/Utilization/Assimilation

Contained in: superpathway of L-citrulline metabolism